Automatic matches of the figure's words to Homo sapiens gene names (unchecked): ITGB2, ITGB8, ITGA4, ICAM1, F11R, CD80, CD4, SELP, SELE, SELL, CD274, SELPLG, MADCAM1
Automatic matches of the figure's words to Mus musculus gene names (unchecked): Itgb2, Itgb8, sc, mc, Itga4, Icam1, Itgal, F11r, Itgam, Cd80, Cd4, Selp, Sele, Sell, Cd274, Selplg, Madcam1, Mp

Caption: Gene networks for the cell adhesion molecules pathway. Nodes = genes; edges = STRING database connections; node color = differential expression between groups characterized by opioid (M = morphine or S = saline) followed by MIA exposure (C = control or P = viral MIA) from red (under-expressed in the first vs. second group, to yellow, and green (over-expressed in the first versus second group. Networks: MC vs. SC = morphine-treated Control vs. saline-treated Control; MP vs. MC = morphine-treated MIA vs. morphine-treated Control; MC vs. SP = morphine-treated Control vs. saline-treated MIA; MP vs. SC = morphine-treated MIA vs. saline-treated Control; SP vs. SC = saline-treated MIA vs. saline-treated Control; and MP vs. SP = morphine-treated MIA vs. saline-treated MIA.
Paper: Prefrontal Cortex Response to Prenatal Insult and Postnatal Opioid Exposure. Haley E. Rymut, et al. Genes (Basel). 2022 Aug;13(8):1371. PMC9407090, F1
Pathway figure: Prefrontal Cortex Response to Prenatal Insult and Postnatal Opioid Exposure
